Regulated entity: HERC1
Type: protein
Organism: Homo sapiens
Identifier: Q15751
Protein name: Probable E3 ubiquitin-protein ligase HERC1

Curated causal relations that act on it:
- Ub:E2 (complex: E2 conjugating enzyme, Ubiquitin) up-regulates the activity of HERC1 by ubiquitination.
  Evidence (PMID 34199813; Homo sapiens): The ubiquitination process is mediated sequentially by three classes of enzymes consisting of a Ub-activating enzyme E1, a Ub-conjugating enzyme E2, and a Ub ligase E3. Ub is first activated by E1 in an adenosine 5′-triphosphate (ATP)-dependent manner t